Cytoplasmic p21 expression levels determine cisplatin resistance in human testicular cancer
Cytoplasmic p21 expression levels determine cisplatin resistance in human testicular cancer. Roelof Koster, et al. J Clin Invest. 2010 Oct 1;120(10):3594-3605. PMC2947220, F8

Cisplatin-induced DNA damage activates p53, which in turn transcribes CDKN1A (p21) and activates the Fas apoptosis pathway and the mitochondrial apoptosis pathway. Activated Akt is important for dynamic shuttling of p21 from the nucleus toward the cytoplasm, where p21 can block apoptosis. miR-106b seed family members (miR-106b fam.) are involved in regulating p21 expression levels. Oct4 regulates the expression levels of the miR-106b seed family members. Cisplatin-sensitive cells are characterized with high levels of Oct4 and miR-106b family members and as a consequence low amounts of cytoplasmic p21, resulting in cisplatin-induced apoptosis. Cisplatin-resistant cells have lower levels of Oct4 and miR-106b family members and high amounts of cytoplasmic p21, resulting in CDK2 inhibition and concomitantly moderate levels of cisplatin-induced apoptosis. Interestingly, deactivation of Akt with LY294002 (LY), triciribine (TR), or siRNA against Akt sensitized cisplatin-resistant cells. Deactivation of Akt leads to nuclear localization of p21, which in turn is no longer capable of blocking cisplatin-induced apoptosis. Overexpression of pre–miR-17-5p in cisplatin-resistant cells resulted in lower p21 levels and an increase in cisplatin-induced apoptosis. Dotted lines indicate interaction, whereas solid lines indicate (p53-induced) transcription.

Text mining of the figure suggests these Homo sapiens genes: FAS, CDK2, MIR106B
